A glycan

Properties
- Mass: 1033
- Composition: (Glc)3 (Glc6Me)3

This glycan is (Glc)3 (Glc6Me)3.
KEGG glycan G07191

Cross-references
- CCSD
- GlyTouCan: G00813KL
- JCGGDB: JCGG-STR013021
